Relations of Homo sapiens CDK12 in Comparative Toxicogenomics Database, through Pathway Commons
Pathway Commons computed the links between genes from records about chemicals. Many just mean that two genes share a chemical or a treatment in the cited papers.

CDK12 has its expression controlled by NOG [PMID 27188386].
CDK12 has its state changed by AQP7 [PMID 11972053, 32406909]; AQP9 [PMID 11972053, 19341753, 32406909]; AS3MT [PMID 28537708, 32406909]; CTSL [PMID 23968587, 32406909]; GSTO1 [PMID 16930657, 32406909]; PNP [PMID 12928150, 19248796, 32406909]; SLCO1B1 [PMID 16479312, 32406909].
CDK12 is affected by 1-chloro-2,4-dinitrobenzene [PMID 25236440]; FR900359 [PMID 37730182]; Resveratrol [PMID 25311616]; aflatoxin B1 [PMID 27153756, 30157460]; arsenite(3-) [PMID 32406909]; benzo[a]pyrene [PMID 27901495]; benzo[a]pyrene diol epoxide I [PMID 19150397, 20018196]; butanal [PMID 26079696]; caffeine [PMID 35688186]; carbamazepine [PMID 25979313]; cisplatin [PMID 27594783]; coumarin [PMID 35688186]; cyclosporin A [PMID 25562108]; dicrotophos [PMID 28302478]; diphenylcyclopropenone [PMID 25236440]; dorsomorphin [PMID 27188386]; doxorubicin [PMID 29803840]; entinostat [PMID 27188386]; hydralazine [PMID 17183730]; hydrogen peroxide [PMID 18951874]; methotrexate [PMID 24449571]; methylmercury chloride [PMID 28001369]; paracetamol [PMID 26690555]; silicon dioxide [PMID 19073995, 25351596]; sodium arsenite [PMID 25879800].
CDK12 is affected by urethane [PMID 28818685]; valproic acid [PMID 17183730, 17292431, 23179753, 25979313, 27188386].
CDK12 is in a complex with G3BP1.